Pathway: dimethylallyl diphosphate biosynthesis
Organism: Buchnera aphidicola subsp. Schizaphis graminum (strain Sg)

Class: Isoprenoid biosynthesis

Sub-pathway: dimethylallyl diphosphate from (2E)-4-hydroxy-3-methylbutenyl diphosphate
Step 1 of 1: 4-hydroxy-3-methylbut-2-enyl diphosphate reductase, gene ispH (BUsg_140), UniProt Q8K9Z4, EC 1.17.7.4
  isopentenyl diphosphate + 2 oxidized [2Fe-2S]-[ferredoxin] + H2O = (2E)-4-hydroxy-3-methylbut-2-enyl diphosphate + 2 reduced [2Fe-2S]-[ferredoxin] + 2 H(+) [RHEA:24488]
  dimethylallyl diphosphate + 2 oxidized [2Fe-2S]-[ferredoxin] + H2O = (2E)-4-hydroxy-3-methylbut-2-enyl diphosphate + 2 reduced [2Fe-2S]-[ferredoxin] + 2 H(+) [RHEA:24825]
  Cofactors: [4Fe-4S] cluster
  Function: Catalyzes the conversion of 1-hydroxy-2-methyl-2-(E)-butenyl 4-diphosphate (HMBPP) into a mixture of isopentenyl diphosphate (IPP) and dimethylallyl diphosphate (DMAPP). Acts in the terminal step of the DOXP/MEP pathway for isoprenoid precursor biosynthesis.
  Evidence for the pathway: by sequence model
